A KEGG ortholog group

Functional classification:
  KEGG Orthology (KO) > Not Included in Pathway or Brite > Unclassified: signaling and cellular processes > Structural proteins

This ortholog is lipoprotein LpqS.
KEGG ortholog K21608
Symbol: lpqS

Genes in model organisms:
  Mycobacterium tuberculosis H37Rv: lpqS

References:
  Sakthi S and Narayanan S. The lpqS knockout mutant of Mycobacterium tuberculosis is attenuated in macrophages. Microbiol Res 168:407-14 (2013) PMID:23562345
